Candidate Homo sapiens genes, from OCR of the figure and alias matching: BRCA2, BRCA1, HOXB13, ATM

Caption: Germline mutations, key predictors of hereditary cancer risk, are inherited genetic changes present in the egg or sperm that become part of the DNA in every cell of the offspring. Both sperm and egg can equally contribute to germline mutations that lead to hereditary prostate cancer. For example, a mother or father carrying a mutation in BRCA1, BRCA2, HOXB13, ATM, or CHEK2 can pass it on to their son, who will have a higher risk of developing prostate cancer. Many of these mutations are involved in DNA repair pathways, making them attractive targets for therapeutic intervention. Most hereditary prostate cancer mutations are inherited in an autosomal dominant manner, meaning that just one copy of the mutated gene (from either parent) is sufficient to increase risk. Created in BioRender. Anand, S. (2026) https://BioRender.com/k3kecd7
Paper: Genomic landscape and precision therapy in prostate cancer: current status and future directions. John A. Ligon, et al. NPJ Precis Oncol. 2026;10(NA). PMC13133140, F3
Pathway figure: Key germline mutations and their role in hereditary prostate cancer
